A lipid-related gene of Homo sapiens (LIPID MAPS Proteome Database).

Function: Functions as a spatial regulator of RAF1 kinase by sequestrating it to the Golgi.
Similarity: Belongs to the ADIPOR family.
Subcellular Location: Golgi apparatus membrane ; Multi-pass membrane protein .
Tissue Specificity: Widely expressed in a range of tissues.
GO function: receptor activity (IBA)
GO process: negative regulation of MAP kinase activity (IDA); negative regulation of neuron projection development (IDA); negative regulation of peptidyl-serine phosphorylation (IDA); negative regulation of protein phosphorylation (IDA); protein localization to Golgi apparatus (IPI)
GO component: Golgi apparatus (IDA); integral component of membrane (IEA)
Domains: AdipoR/Haemolysin-III-related

Together, these records describe PAQR3, progestin and adipoQ receptor family member III (Homo sapiens).